# IGKV1-16
Organism: Homo sapiens
Protein name: Immunoglobulin kappa variable 1-16

Receptors in cell-cell communication lists:
- CNTN2 (Contactin-2): listed by Cellinker (via LIANA)